Heparin cofactor 2 (gene SERPIND1, UniProt P05546, HMDBP01712, locus 22q11.2|22q11.21); also called HC-II, HLS2, Heparin cofactor II, Protease inhibitor leuserpin-2, Serpin D1

Organism: Homo sapiens
Type: enzyme
General function: Involved in heparin binding
Specific function: Peptides at the N-terminal of HC-II have chemotactic activity for both monocytes and neutrophils
Domains: Serpin (PF00079)

Associated metabolites
Heparin; Ardeparin (PMID 17139284, 17016423, 12397367, 11752352); D-Mannose (PMID 17139284, 17016423)

Gene Ontology
Function: enzyme regulator activity; enzyme inhibitor activity; peptidase inhibitor activity; endopeptidase inhibitor activity; serine-type endopeptidase inhibitor activity

References
PMID 19159218, PMID 14702039, PMID 15461802, PMID 16335952, PMID 10391209, PMID 19824718, PMID 2894851, PMID 1671335, PMID 3003690, PMID 3755044, PMID 3907702, PMID 2841345, PMID 1985958, PMID 1939083, PMID 2104620, PMID 2647747, PMID 11204559, PMID 15337701